Pathway figure: Hypoxia inducible factor pathway inhibitors as anticancer therapeutics
Paper: Hypoxia inducible factor pathway inhibitors as anticancer therapeutics. Sarah K Burroughs, et al. Future Med Chem. ;5(5):10.4155/fmc.13.17. PMC3871878, F1

Caption: Under normoxic conditions, HIF-1α is rapidly hydroxylated by prolyl hydroxylases, which mediates binding by the VHL ubiquitin ligase complex, addition of poly-Ub which tags it for proteosomal degradation. Under hypoxic conditions, prolyl hydroxylases cannot hydroxylate HIF-1α, preventing VHL binding which leads to HIF-1α stabilization. HIF-1α then heterodimerizes with HIF-1β, recruits the p3oo/CBP co-factors and forms an active HIF transcription complex in the nucleus that binds to HREs on target genes and activates their transcription.HIF: Hypoxia inducible factor; HRE: Hypoxia response element; Ub: Ubiquitin chains; VHL: von Hippel-Lindau tumor suppressor protein.
